MNXR164727: reaction in the MetaNetX namespace

Reaction: a tetraketide-[naphthomycin PKS] + H(+) + O2 + NADPH = a 7-(3-amino-2,5-dihydroxyphenyl)-7-hydroxy-2,6-dimethyl-3,5-dioxoheptanoyl-[naphthomycin PKS] + NADP(+) + H2O
Mass and charge balanced.
Compounds:
- a tetraketide-[naphthomycin PKS] (MNXM1089842; metacycM:Tetraketide-Naphthomycin-PKS), C29H42N4O13PS*2, charge -1, SMILES [*]N[C@@H](COP(=O)([O-])OCC(C)(C)[C@@H](O)C(=O)NCCC(=O)NCCSC(=O)C(C)C(=O)CC(=O)C(C)C(O)C1=CC(O)=CC(N)=C1)C([*])=O
- H(+) (MNXM1; mnx:PROTON), H, charge 1, SMILES [H+]
- O2 (MNXM735438; chebi:15379), O2, charge 0, SMILES O=O
- NADPH (MNXM738702; chebi:57783), C21H26N7O17P3, charge -4, SMILES NC(=O)C1=CN([C@@H]2O[C@H](COP(=O)([O-])OP(=O)([O-])OC[C@H]3O[C@@H](N4C=NC5=C4N=CN=C5N)[C@H](OP(=O)([O-])[O-])[C@@H]3O)[C@@H](O)[C@H]2O)C=CC1
- a 7-(3-amino-2,5-dihydroxyphenyl)-7-hydroxy-2,6-dimethyl-3,5-dioxoheptanoyl-[naphthomycin PKS] (MNXM1089845; metacycM:Tetraketide-OH-Naphthomycin-PKS), C29H42N4O14PS*2, charge -1, SMILES [*]N[C@@H](COP(=O)([O-])OCC(C)(C)[C@@H](O)C(=O)NCCC(=O)NCCSC(=O)C(C)C(=O)CC(=O)C(C)C(O)C1=CC(O)=CC(N)=C1O)C([*])=O
- NADP(+) (MNXM5; chebi:58349), C21H25N7O17P3, charge -3, SMILES NC(=O)C1=CC=C[N+]([C@@H]2O[C@H](COP(=O)([O-])OP(=O)([O-])OC[C@H]3O[C@@H](N4C=NC5=C4N=CN=C5N)[C@H](OP(=O)([O-])[O-])[C@@H]3O)[C@@H](O)[C@H]2O)=C1
- H2O (WATER; mnx:WATER), H2O, charge 0, SMILES [H]O[H]
EC numbers: 1.14.13.M73

The same reaction in each source database:
- MetaCyc RXN-20307: a tetraketide-[naphthomycin PKS] + dioxygen + NADPH + H+ => a 7-(3-amino-2,5-dihydroxyphenyl)-7-hydroxy-2,6-dimethyl-3,5-dioxoheptanoyl-[naphthomycin PKS] + H2O + NADP+
